Reaction catalysed:
- soyasaponin III + UDP-beta-L-rhamnose = soyasaponin I + UDP + H(+)
Rhea reactions: soyasaponin III + UDP-beta-L-rhamnose = soyasaponin I + UDP + H(+) (RHEA:31491)

Swiss-Prot proteins (1 in 1 organisms):
- Glycine max (Soybean) (Glycine hispida): GmSGT3 (D4Q9Z5)

This is EC 2.4.1.273, soyasaponin III rhamnosyltransferase.
Class: Transferases (EC 2.-.-.-) > Glycosyltransferases (EC 2.4.-.-) > Hexosyltransferases (EC 2.4.1.-)
Comments:
- Part of the biosynthetic pathway for soyasaponins.
